AT2G21230 regulon
Arabidopsis thaliana, AGRIS AtRegNet

Regulator gene: Basic-leucine zipper (bZIP) transcription factor family protein

Targets (10):
- MYB52 (AT1G17950), myb domain protein 52: direct, Taylor-Teeples et al. 2014, PMID 25533953
- RIC2 (AT1G27380), ROP-interactive CRIB motif-containing protein 2: direct, Taylor-Teeples et al. 2014, PMID 25533953
- BGLU46 (AT1G61820), beta glucosidase 46: direct, Taylor-Teeples et al. 2014, PMID 25533953
- IRX9 (AT2G37090), Nucleotide-diphospho-sugar transferases superfamily protein: direct, Taylor-Teeples et al. 2014, PMID 25533953
- AT3G23090, TPX2 (targeting protein for Xklp2) protein family: direct, Taylor-Teeples et al. 2014, PMID 25533953
- AT4G28370, RING/U-box superfamily protein: direct, Taylor-Teeples et al. 2014, PMID 25533953
- PGSIP3 (AT4G33330), plant glycogenin-like starch initiation protein 3: direct, Taylor-Teeples et al. 2014, PMID 25533953
- LAC17 (AT5G60020), laccase 17: direct, Taylor-Teeples et al. 2014, PMID 25533953
- IRX3 (AT5G17420), Cellulose synthase family protein: direct, Taylor-Teeples et al. 2014, PMID 25533953
- CESA4 (AT5G44030), cellulose synthase A4: direct, Taylor-Teeples et al. 2014, PMID 25533953
